JNK cascade ( EGF signaling pathway Diagram )
Source: INOH, through Pathway Commons. Organism: Homo sapiens.
These relations were computed from reaction records, so a cited paper may support only one of the underlying steps. Where INOH names a whole class, such as kinases, every member is listed, tested or not.

Binary relations derived from the pathway's reactions:
- MAP2K4 changes the state of MAPK8 [PMID 7600581, 7600582, 7652575, 7839144, 7992057, 8137421 and 302 more].
- MAPK8 changes the state of JUN [PMID 1496019, 1922387, 7600582, 7652575, 7737130, 7744008 and 198 more].
- MAP2K4 controls phosphorylation of MAPK8 [PMID 7600581, 7600582, 7652575, 7839144, 7992057, 8137421 and 301 more].
- MAPK8 controls phosphorylation of JUN [PMID 1496019, 1922387, 7600582, 7652575, 7737130, 7744008 and 188 more].

Genes (3): JUN, MAP2K4, MAPK8